Decreased, neural progenitor cell adhesion to laminin
Key event 2111, AOP-Wiki

Level of organisation: Cellular

Part of:
- Binding to the extracellular protein laminin leading to decreased cognitive function (AOP 486, as key event)